A drug

## Properties
  Formula: C26H41NO
  Exact mass: 383.3188
  Mol weight: 383.61

## Efficacy
  Antihyperlipidemic, Cholesterol acyltransferase (ACAT) inhibitor

## Targets
  SOAT

## Pathways of the targets
  Steroid biosynthesis (hsa00100)
  Cholesterol metabolism (hsa04979)

The drug described above: Melinamide (JAN)
KEGG drug D01202
Also called: Artes (TN)

## Classification
  Target-based classification of drugs > Enzymes > Transferases (EC2) > Acyltransferases > SOAT

## Comment
  Unsaturated fatty acid

## Cross-references
  CAS: 14417-88-0
  PubChem: 7848265
  ChEBI: 31814
  LigandBox: D01202
  J-GLOBAL: J3.443F
